MNXR139734: hydrazine:ferricytochrome-c oxidoreductase

Reaction: nitric oxide (MNXM1107902) + 2 H(+) (MNXM1) + NH4(+) (MNXM729302) + 3 Ferrocytochrome c (MNXM731957) = hydrazine (MNXM728383) + 3 Ferricytochrome c (MNXM731952) + H2O (WATER)
Mass and charge balanced.
Compounds:
- nitric oxide (MNXM1107902; chebi:16480), NO, charge 0, SMILES [N]=O
- H(+) (MNXM1; mnx:PROTON), H, charge 1, SMILES [H+]
- NH4(+) (MNXM729302; chebi:28938), H4N, charge 1, SMILES [H][N+]([H])([H])[H]
- Ferrocytochrome c (MNXM731957; keggC:C00126), C42H44FeN8O8S2*4, charge 0, SMILES [*]NC(=O)[C@H](CSC(C)C1=C(C)/C2=C/C3=C(C(C)SC[C@H](NC([*])=O)C(=O)N[*])C(C)=C4/C=C5\N=C(/C=C6C(/CCC(=O)O)=C(C)/C(=C/C1=N2)N/6[Fe]N43)C(CCC(=O)O)=C5C)NC([*])=O
- hydrazine (MNXM728383; chebi:15571), H4N2, charge 0, SMILES [H]N([H])N([H])[H]
- Ferricytochrome c (MNXM731952; keggC:C00125), C42H44FeN8O8S2*4, charge 1, SMILES [*]NC(=O)[C@H](CSC(C)C1=C(C)/C2=C/C3=C(C(C)SC[C@H](NC([*])=O)C(=O)N[*])C(C)=C4/C=C5\N=C(/C=C6C(/CCC(=O)O)=C(C)/C(=C/C1=N2)N/6[Fe+]N43)C(CCC(=O)O)=C5C)NC([*])=O
- H2O (WATER; mnx:WATER), H2O, charge 0, SMILES [H]O[H]
EC numbers: 1.7.2.7 (hydrazine synthase)

The same reaction in each source database:
- KEGG R09799 (hydrazine:ferricytochrome-c oxidoreductase): Nitric oxide + Ammonia + 3 Ferrocytochrome c <=> Hydrazine + H2O + 3 Ferricytochrome c
